L 663581
Homo sapiens, Comparative Toxicogenomics Database, MeSH C063822

Interactions in context:
- L 663581 binds to and results in increased activity of [GABRA1 protein binds to GABRB3 protein binds to GABRG2 protein] (PMID 8632757)
- L 663581 binds to and results in increased activity of [GABRA6 protein binds to GABRB3 protein binds to GABRG2 protein] (PMID 8632757)
